Curated chemical-gene interactions, Comparative Toxicogenomics Database
Organism: Rattus norvegicus

The compound results in increased expression of protein:
- Chat (PMID 19101559)

Compound: Estrogens, Conjugated (USP) (MeSH D004966)
